(11Z)-tetradec-11-enol (cpd34700) in ModelSEED biochemistry

formula C14H28O, charge 0, mass 212.375; SMILES CC/C=C\CCCCCCCCCCO; InChIKey YGHAIPJLMYTNAI-ARJAWSKDSA-N

Synonyms: (11Z)-tetradecenol; cis-tetradec-11-enol

MetaCyc CPD-17807

Formed in:
- 2 NADPH + 2 H+ + (11Z)-Tetradecenoyl-CoA <=> 2 NADP + CoA + (11Z)-tetradec-11-enol (rxn42975)
Consumed in:
- Acetyl-CoA + (11Z)-tetradec-11-enol <=> CoA + (11Z)-tetradec-11-en-1-yl acetate (rxn45319)